MNXR174544: Mg2+-ATPase

Reaction: H(+) (MNXM1) [side 1] + ADP (MNXM40333) [side 1] + 1-(9Z,12Z,15Z-octadecatrienoyl)-2-(9Z,12Z-octadecadienoyl)-sn-glycero-3-phosphocholine (MNXM7982) [side 2] + phosphate (MNXM9) [side 1] = ATP (MNXM3) [side 1] + 1-(9Z,12Z,15Z-octadecatrienoyl)-2-(9Z,12Z-octadecadienoyl)-sn-glycero-3-phosphocholine (MNXM7982) [side 1] + H2O (WATER) [side 1]
Mass and charge balanced. Transport between compartments.
EC numbers: 3.6.3.1 (Transferred entry: 7.6.2.1)

The same reaction in each source database:
- ModelSEED rxn18217 (Mg2+-ATPase; 3.6.3.1-RXN.ce.metaexp.CPD-8090_CPD-8090; ATP phosphohydrolase (phospholipid-flipping); aminophospholipid-transporting ATPase; flippase; phospholipid-translocating ATPase): H2O [inside] + ATP [inside] + 1-18:3-2-18:2-phosphatidylcholine [inside] = ADP [inside] + Phosphate [inside] + H+ [inside] + 1-18:3-2-18:2-phosphatidylcholine [outside]
